Organism: Deinococcus geothermalis (strain DSM 11300 / CIP 105573 / AG-3a)

Sub-pathway: L-seryl-tRNA(Sec) from L-serine and tRNA(Sec)
Step 1 of 1: Serine--tRNA ligase, gene serS (Dgeo_0934), UniProt Q1IZU9, EC 6.1.1.11
  tRNA(Ser) + L-serine + ATP = L-seryl-tRNA(Ser) + AMP + diphosphate + H(+) [RHEA:12292]
  tRNA(Sec) + L-serine + ATP = L-seryl-tRNA(Sec) + AMP + diphosphate + H(+) [RHEA:42580]
  Location: Cytoplasm
  Evidence for the pathway: by sequence model

Pathway: selenocysteinyl-tRNA(Sec) biosynthesis (aminoacyl-trna biosynthesis) in Deinococcus geothermalis (strain DSM 11300 / CIP 105573 / AG-3a).
